# mngR regulon

Organism: Escherichia coli K-12 MG1655
Source: CoryneRegNet 7

Repressed targets (3):
Operon starting at b0731
  - mngB (b0732), alpha-mannosidase: experimental (RegulonDB)
  - mngA (b0731), 2-O-alpha-mannosyl-D-glycerate specific PTS enzyme II: site TAATACGAATTTAACCATTATG and TAATACAAATACAATACAAATA, experimental (RegulonDB)
- mngR (b0730), DNA-binding transcriptional repressor MngR: site TATTTGTATTGTATTTGTATTA and CATAATGGTTAAATTCGTATTA, experimental (RegulonDB)

Regulator gene: b0730, DNA-binding transcriptional repressor MngR
